Multiple inositol polyphosphate phosphatase 1 (MINPP1, UniProt Q9UNW1)

Organism: Homo sapiens
EC: 3.1.3.62; 3.1.3.80

Reactions catalysed
Inositol 1,3,4,5-tetraphosphate + Water => Inositol 1,4,5-trisphosphate + Phosphate
Myo-inositol hexakisphosphate + Water => Inositol 1,3,4,5,6-pentakisphosphate + Phosphate
Inositol 1,3,4,5,6-pentakisphosphate + Water => 1D-Myo-inositol 1,4,5,6-tetrakisphosphate + Phosphate

Function
Acts as a phosphoinositide 5- and phosphoinositide 6-phosphatase and regulates cellular levels of inositol pentakisphosphate (InsP5) and inositol hexakisphosphate (InsP6). Also acts as a 2,3-bisphosphoglycerate 3-phosphatase, by mediating the dephosphorylation of 2,3-bisphosphoglycerate (2,3-BPG) to produce phospho-D-glycerate without formation of 3-phosphoglycerate. May play a role in bone development (endochondral ossification).